EC 6.3.1.19: prokaryotic ubiquitin-like protein ligase (BRENDA) (part 2 of 2)
Reaction: ATP + [prokaryotic ubiquitin-like protein]-L-glutamate + [protein]-L-lysine = ADP + phosphate + N6-([prokaryotic ubiquitin-like protein]-gamma-L-glutamyl)-[protein]-L-lysine

Delley, C.L.; Mueller, A.U.; Ziemski, M.; Weber-Ban, E. Prokaryotic ubiquitin-like protein and its ligase/deligase enzymes (2017), J. Mol. Biol., 429, 3486-3499 .
Organisms: Acidothermus cellulolyticus, Acidothermus cellulolyticus ATCC 43068 / 11B, Bifidobacterium adolescentis, Bifidobacterium adolescentis ATCC 15703 / DSM 20083 / NCTC 11814 / E194a, Corynebacterium glutamicum, Corynebacterium glutamicum ATCC 13032 / DSM 20300 / JCM 1318 / LMG 3730 / NCIMB 10025, Kocuria rhizophila, Kocuria rhizophila ATCC 9341 / DSM 348 / NBRC 103217 / DC2201, Micrococcus luteus, Micrococcus luteus ATCC 4698 / DSM 20030 / JCM 1464 / NBRC 3333 / NCIMB 9278 / NCTC 2665 / VKM Ac-2230, Mycobacterium tuberculosis, Mycobacterium tuberculosis ATCC 25618 / H37Rv, Mycolicibacterium smegmatis, Mycolicibacterium smegmatis ATCC 700084 / mc2155, Paenarthrobacter aurescens, Paenarthrobacter aurescens TC1, Renibacterium salmoninarum, Renibacterium salmoninarum ATCC 33209 / DSM 20767 / JCM 11484 / NBRC 15589 / NCIMB 2235, Rhodococcus erythropolis, Rhodococcus erythropolis PR4 / NBRC 100887, Salinispora tropica, Salinispora tropica ATCC BAA-916 / DSM 44818 / CNB-440, Streptomyces coelicolor, Streptomyces coelicolor ATCC BAA-471 / A3(2) / M145, Thermobifida fusca
Function: evolution (the Pup-proteasome system (PPS) is functionally related to the eukaryotic Ub-proteasome system, but the number of the involved players is smaller, comparison of reaction mechanisms, overview) [Corynebacterium glutamicum, Bifidobacterium adolescentis, Thermobifida fusca, Renibacterium salmoninarum, Salinispora tropica, Kocuria rhizophila, Micrococcus luteus, Acidothermus cellulolyticus, Mycolicibacterium smegmatis, Rhodococcus erythropolis, Paenarthrobacter aurescens, Streptomyces coelicolor]; evolution (the Pup-proteasome system (PPS) is functionally related to the eukaryotic Ub-proteasome system, but the number of the involved players is smaller, comparison of reaction mechanisms, overview. Intrinsically disordered Pup is structurally unlike the stably folded ubiquitin) [Mycobacterium tuberculosis]; physiological function (prokaryotic ubiquitin-like protein (Pup) is a small protein that can be covalently attached to lysine side chains of cellular proteins by Pup ligase PafA. Pupylation serves as a recruitment tool for proteasomal degradation. For Mycobacterium tuberculosis, pupylation and the recruitment of pupylated substrates to the proteasome support persistence inside host macrophages during pathogenesis. Pup serves as both recognition and threading element in proteasomal degradation of pupylated substrates. The degradation substrate covalently modified with Pup is recruited to the Mpa-proteasome complex by docking to the Mpa coiled-coil domain, which triggers Pup to undergo a disorder-to-order transition, forming an extended helix that associates into a shared three-stranded coil with the Mpa N-terminal coiled-coil domains. The disordered N-terminal region of Pup points into the Mpa central pore, where it is engaged by the ATPase-driven pore loops for unfolding and directional translocation into the proteasome core for degradation. Structure-function analysis, overview) [Mycobacterium tuberculosis]; physiological function (prokaryotic ubiquitin-like protein (Pup) is a small protein that can be covalently attached to lysine side chains of cellular proteins by Pup ligase PafA. Pupylation serves as a recruitment tool for proteasomal degradation. Pup serves as both recognition and threading element in proteasomal degradation of pupylated substrates. The degradation substrate covalently modified with Pup is recruited to the Mpa-proteasome complex by docking to the Mpa coiled-coil domain, which triggers Pup to undergo a disorder-to-order transition, forming an extended helix that associates into a shared three-stranded coil with the Mpa N-terminal coiled-coil domains. The disordered N-terminal region of Pup points into the Mpa central pore, where it is engaged by the ATPase-driven pore loops for unfolding and directional translocation into the proteasome core for degradation. Structure-function analysis, overview) [Corynebacterium glutamicum, Bifidobacterium adolescentis, Thermobifida fusca, Renibacterium salmoninarum, Salinispora tropica, Kocuria rhizophila, Micrococcus luteus, Acidothermus cellulolyticus, Mycolicibacterium smegmatis, Rhodococcus erythropolis, Paenarthrobacter aurescens, Streptomyces coelicolor]
Cloning: gene pafA, genetic arrangement in the pupylation gene locus, comparisons, overview [Mycobacterium tuberculosis, Corynebacterium glutamicum, Bifidobacterium adolescentis, Thermobifida fusca, Renibacterium salmoninarum, Salinispora tropica, Kocuria rhizophila, Micrococcus luteus, Acidothermus cellulolyticus, Mycolicibacterium smegmatis, Rhodococcus erythropolis, Paenarthrobacter aurescens, Streptomyces coelicolor]
Application: drug development (the enzyme is a target for drug development in tuberculosis treatment) [Mycobacterium tuberculosis]
Names used: PafA [Mycobacterium tuberculosis, Corynebacterium glutamicum, Bifidobacterium adolescentis, Thermobifida fusca, Renibacterium salmoninarum, Salinispora tropica, Kocuria rhizophila, Micrococcus luteus, Acidothermus cellulolyticus, Mycolicibacterium smegmatis, Rhodococcus erythropolis, Paenarthrobacter aurescens, Streptomyces coelicolor]; Pup ligase [Mycobacterium tuberculosis, Corynebacterium glutamicum, Bifidobacterium adolescentis, Thermobifida fusca, Renibacterium salmoninarum, Salinispora tropica, Kocuria rhizophila, Micrococcus luteus, Acidothermus cellulolyticus, Mycolicibacterium smegmatis, Rhodococcus erythropolis, Paenarthrobacter aurescens, Streptomyces coelicolor]

Zhang, S.; Burns-Huang, K.; Janssen, G.; Li, H.; Ovaa, H.; Hedstrom, L.; Darwin, K. Mycobacterium tuberculosis proteasome accessory factor A (PafA) can transfer prokaryotic ubiquitin-like protein (Pup) between substrates (2017), mBio, 8, e00122-17 .
Organisms: Mycobacterium tuberculosis, Mycobacterium tuberculosis ATCC 25618 / H37Rv
Protein: pafA (P9WNU7) [Mycobacterium tuberculosis, Mycobacterium tuberculosis ATCC 25618 / H37Rv]
Natural substrates and products: ATP + [prokaryotic ubiquitin-like protein]-L-glutamate + [protein]-L-lysine -> ADP + phosphate + N6-([prokaryotic ubiquitin-like protein]-gamma-L-glutamyl)-[protein]-L-lysine [Mycobacterium tuberculosis, Mycobacterium tuberculosis ATCC 25618 / H37Rv]
Substrates and products: ATP + [prokaryotic ubiquitin-like protein]-L-glutamate + [FabD]-L-lysine FabD from is pupylated on a preferred Lys173; products: ADP + phosphate + N6-([prokaryotic ubiquitin-like protein]-gamma-L-glutamyl)-[FabD]-L-lysine [Mycobacterium tuberculosis]; ATP + [prokaryotic ubiquitin-like protein]-L-glutamate + [FabD]-L-lysine FabD from Mycobacterium tuberculosis is pupylated on a preferred Lys173; products: ADP + phosphate + N6-([prokaryotic ubiquitin-like protein]-gamma-L-glutamyl)-[FabD]-L-lysine [Mycobacterium tuberculosis ATCC 25618 / H37Rv]; ATP + [prokaryotic ubiquitin-like protein]-L-glutamate + [inositol 1-phosphate synthetase]-L-lysine -> ADP + phosphate + N6-([prokaryotic ubiquitin-like protein]-gamma-L-glutamyl)-[inositol 1-phosphate synthetase]-L-lysine [Mycobacterium tuberculosis, Mycobacterium tuberculosis ATCC 25618 / H37Rv]; ATP + [prokaryotic ubiquitin-like protein]-L-glutamate + [Log]-L-lysine -> ADP + phosphate + N6-([prokaryotic ubiquitin-like protein]-gamma-L-glutamyl)-[Log]-L-lysine [Mycobacterium tuberculosis, Mycobacterium tuberculosis ATCC 25618 / H37Rv]; ATP + [prokaryotic ubiquitin-like protein]-L-glutamate + [protein]-L-lysine -> ADP + phosphate + N6-([prokaryotic ubiquitin-like protein]-gamma-L-glutamyl)-[protein]-L-lysine [Mycobacterium tuberculosis, Mycobacterium tuberculosis ATCC 25618 / H37Rv]; PafA can move Pup from one proteasome substrate, inositol 1-phosphate synthetase (Ino1), to two different proteins, malonyl coenzyme A (CoA)-acyl carrier protein transacylase (FabD) and lonely guy (Log). Mutagenesis of substrate FabD Lys173 to Ala results in reduced transfer of Pup from Pup-Ino1 in the transpupylation reaction. Pup-Ino1 is a better Pup donor than Pup-FabD, and transpupylation requires ATP. PafA needs depupylase activity to transfer Pup between proteins. Pupylation is a two-step reaction in which PafA uses ATP to phosphorylate a carboxylate on the C terminus of Pup, which is then attacked by the amino group of a lysine side chain; products: (not stated) [Mycobacterium tuberculosis, Mycobacterium tuberculosis ATCC 25618 / H37Rv]
Cofactors: ATP [Mycobacterium tuberculosis]
Metals and ions: Mg2+ required [Mycobacterium tuberculosis]
Function: evolution PafA is a member of the glutamine synthetase (GS) family of proteins [Mycobacterium tuberculosis]; physiological function bacteria use an intrinsically disordered protein, Pup, to mark proteins for destruction. The protein degradation machinery of Mycobacterium tuberculosis includes a proteasome and a ubiquitin-like protein (Pup). Proteasome accessory factor A (PafA) attaches Pup to proteins to target them for degradation by the proteasome. PafA can move Pup from one proteasome substrate, inositol 1-phosphate synthetase (Ino1), to two different proteins, malonyl coenzyme A (CoA)-acyl carrier protein transacylase (FabD) and lonely guy (Log). This apparent transpupylation reaction requires a previously unrecognized depupylase activity in PafA, and, surprisingly, this depupylase activity is much more efficient than the activity of the dedicated depupylase Dop (deamidase of Pup). Thus, PafA can potentially use both newly synthesized Pup and recycled Pup to doom proteins for degradation. In contrast, enzyme Dop, in addition to deamidating PupGln to PupGlu, can remove Pup from proteins, which can rescue them from proteasomal degradation. PafA, unlike Dop, can-not deamidate PupGln to PupGlu, thus, PafA amidase activity appears to be limited to pupylated proteins Mycobacterium tuberculosis [Mycobacterium tuberculosis]
Names used: PafA [Mycobacterium tuberculosis]; proteasome accessory factor A [Mycobacterium tuberculosis]; Pup ligase [Mycobacterium tuberculosis]

Chen, X.; Li, C.; Wang, L.; Liu, Y.; Li, C.; Zhang, J. The mechanism of Mycobacterium smegmatis PafA self-pupylation (2016), PLoS ONE, 11, e0151021 .
Organisms: Mycolicibacterium smegmatis, Mycolicibacterium smegmatis ATCC 700084 / mc2155
Protein: pafA (A0QZ42) [Mycolicibacterium smegmatis, Mycolicibacterium smegmatis ATCC 700084 / mc2155]
Reaction and mechanism: ATP + [prokaryotic ubiquitin-like protein]-L-glutamate + [protein]-L-lysine = ADP + phosphate + N6-([prokaryotic ubiquitin-like protein]-gamma-L-glutamyl)-[protein]-L-lysine (PafA catalyzes a two-step reaction by forming a gamma-glutamyl phosphate-mixed anhydride intermediate on the C-terminal glutamate of PupE by hydrolyzing ATP, followed by attaching it to nucleophilic substrates by catalyzing the formation of isopeptide bonds between PupE C-terminal glutamate gamma-carboxylate and the side chain of protein substrate lysine residues, mechanism of PafA self-pupylation, overview. K320 is the major target residue for the pupylation of PafA. During the self-pupylation of PafA, the attachment of the first Pup to PafA is catalyzed by the other PafA molecule through an intermolecular reaction, while the formation of the polymeric Pup chain is carried out in an intramolecular manner through the internal ligase activity of the already pupylated PafA. Among the three lysine residues, K7, K31 and K61, in Mycobacterium smegmatis Pup, K7 and K31 are involved in the formation of the poly-Pup chain in PafA poly-pupylation. Poly-pupylation of PafA can be reversibly regulated by depupylase Dop) [Mycolicibacterium smegmatis]
Natural substrates and products: ATP + [prokaryotic ubiquitin-like protein]-L-glutamate + [protein]-L-lysine -> ADP + phosphate + N6-([prokaryotic ubiquitin-like protein]-gamma-L-glutamyl)-[protein]-L-lysine [Mycolicibacterium smegmatis, Mycolicibacterium smegmatis ATCC 700084 / mc2155]
Substrates and products: ATP + [prokaryotic ubiquitin-like protein]-L-glutamate + [PanB]-L-lysine -> ADP + phosphate + N6-([prokaryotic ubiquitin-like protein]-gamma-L-glutamyl)-[PanB]-L-lysine [Mycolicibacterium smegmatis, Mycolicibacterium smegmatis ATCC 700084 / mc2155]; PafA can catalyze the poly-pupylation of itself, poly-pupylation of PafA. One common pupylation substrate is protein PanB. PafA self-pupylation is suppressed when PanB is added at high concentrations. Unlike the pattern of poly-pupylated PafA, only mono-pupylated PanB and a few di-pupylated PanB (Pup2-PanB) can be detected in the reaction system [Mycolicibacterium smegmatis, Mycolicibacterium smegmatis ATCC 700084 / mc2155]
Cofactors: ATP [Mycolicibacterium smegmatis]
Metals and ions: Mg2+ (required) [Mycolicibacterium smegmatis]
Function: physiological function (enzyme PafA, the prokaryotic ubiquitin-like protein (Pup) ligase, catalyzes the Pup modification of bacterial proteins and targets the substrates for proteasomal degradation. Mycobacterium smegmatis PafA can be poly-pupylated. Self-pupylation of PafA is reversely regulated by Dop, a dual-functional enzyme, functioning as deaminase to convert PupQ to PupE and also as depupylase to remove Pup from the pupylated proteins. The self-pupylation of PafA is involved in the regulation of its stability) [Mycolicibacterium smegmatis]
Variants: E9A (site-directed mutagenesis, the PafA mutant without ligase activity cannot be pupylated) [Mycolicibacterium smegmatis]; K31R (site-directed mutagenesis, the mutation attenuates the poly-pupylation of PafA) [Mycolicibacterium smegmatis]; K320R (site-directed mutagenesis, the self-pupylation of PafA K320R mutant is not totally eliminated, suggesting that PafA can be poorly modified by Pup on other lysine residue(s) besides K320 in the in vitro reaction system. Wild-type PafA is less stable than PafA K320R, which cannot be pupylated in vivo) [Mycolicibacterium smegmatis]; K61R (site-directed mutagenesis, the mutation attenuates the poly-pupylation of PafA) [Mycolicibacterium smegmatis]; K7R (site-directed mutagenesis, the mutation attenuates the poly-pupylation of PafA) [Mycolicibacterium smegmatis]; Mycobacterium smegmatis strains with the deletion of the 20S proteasome beta subunit or pafA gene are constructed by homologous recombination with p1NIL and pGOAL19 plasmids, respectively [Mycolicibacterium smegmatis]
pH optimum: 8 (assay at) [Mycolicibacterium smegmatis]
Temperature optimum: 23 °C (assay at) [Mycolicibacterium smegmatis]
Cloning: gene pafA, recombinant expression of N-terminal His6-tagged enzyme in Mycobacterium smegmatis, and recombinant expression of N-terminal His6-tagged wild-type and mutant enzymes in Escherichia coli strain BL21(DE3), recombinant expression of HA- or Strep-tagged enzyme mutants in Mycobacterium smegmatis [Mycolicibacterium smegmatis]
Purification: recombinant N-terminal His6-tagged wild-type and mutant enzymes from Mycobacterium smegmatis or Escherichia coli strain BL21(DE3) by nickel affinity chromatography and gel filtration [Mycolicibacterium smegmatis]
Names used: PafA [Mycolicibacterium smegmatis]; Pup ligase [Mycolicibacterium smegmatis]

Elharar, Y.; Roth, Z.; Hecht, N.; Rotkopf, R.; Khalaila, I.; Gur, E. Posttranslational regulation of coordinated enzyme activities in the Pup-proteasome system (2016), Proc. Natl. Acad. Sci. USA, 113, E1605-E1614 .
Organisms: Mycolicibacterium smegmatis, Mycolicibacterium smegmatis ATCC 700084 / mc2155
Protein: pafA (A0QZ42) [Mycolicibacterium smegmatis, Mycolicibacterium smegmatis ATCC 700084 / mc2155]
Natural substrates and products: ATP + [prokaryotic ubiquitin-like protein]-L-glutamate + [protein]-L-lysine -> ADP + phosphate + N6-([prokaryotic ubiquitin-like protein]-gamma-L-glutamyl)-[protein]-L-lysine [Mycolicibacterium smegmatis, Mycolicibacterium smegmatis ATCC 700084 / mc2155]
Substrates and products: ATP + [prokaryotic ubiquitin-like protein]-L-glutamate + [IdeR]-L-lysine -> ADP + phosphate + N6-([prokaryotic ubiquitin-like protein]-gamma-L-glutamyl)-[IdeR]-L-lysine [Mycolicibacterium smegmatis, Mycolicibacterium smegmatis ATCC 700084 / mc2155]; ATP + [prokaryotic ubiquitin-like protein]-L-glutamate + [PanB]-L-lysine -> ADP + phosphate + N6-([prokaryotic ubiquitin-like protein]-gamma-L-glutamyl)-[PanB]-L-lysine [Mycolicibacterium smegmatis, Mycolicibacterium smegmatis ATCC 700084 / mc2155]; ATP + [prokaryotic ubiquitin-like protein]-L-glutamate + [protein]-L-lysine -> ADP + phosphate + N6-([prokaryotic ubiquitin-like protein]-gamma-L-glutamyl)-[protein]-L-lysine (the Pup product of the Dop reaction presents a glutamate at its C-terminus (PupE) and, as such, can be readily conjugated to target proteins by PafA) [Mycolicibacterium smegmatis, Mycolicibacterium smegmatis ATCC 700084 / mc2155]
Cofactors: ATP [Mycolicibacterium smegmatis]
Metals and ions: Mg2+ (required) [Mycolicibacterium smegmatis]
Function: metabolism (posttranslational regulation of coordinated enzyme activities in the prokaryotic ubiquitin-like protein (Pup)-proteasome system (PPS), overview. Pup, a ubiquitin analogue, is conjugated to proteins through the activities of two enzymes, Dop (deamidase of Pup) and PafA (proteasome accessory factor A), the Pup ligase. The depupylase activity of Dop counteracts the actions of PafA. tight Pup binding and the limited degree of Dop interaction with high-molecular-weight pupylated proteins results in preferred Pup deamidation over protein depupylation by enzyme Dop. Dop is depleted in the absence of Pup in stationary-phase cells. Pup-PanB and Pup-IdeR act as tight-binding competitors versus Pup binding by Dop. Pup binding stabilizes Dop and prevents its depletion. PafA and Dop generate a high-molecular-weight pupylome) [Mycolicibacterium smegmatis]; physiological function (Pup, a ubiquitin analogue, is conjugated to proteins through the activities of two enzymes, Dop (deamidase of Pup) and PafA (proteasome accessory factor A), the Pup ligase. Dop also catalyzes depupylation. Pupylation is a reversible process, with pupylated proteins being rescued from degradation following depupylation by Dop (deamidase of Pup). PafA (proteasome accessory factor A) and Dop are homologous enzymes, both binding Pup through interaction with its extended C-terminal region) [Mycolicibacterium smegmatis]
Cloning: recombinant expression of His6-tagged enzyme in Escherichia coli [Mycolicibacterium smegmatis]
Purification: recombinant His6-tagged enzyme from Escherichia coli by nickel affinity chormatography [Mycolicibacterium smegmatis]
Names used: PafA [Mycolicibacterium smegmatis]; Pup ligase [Mycolicibacterium smegmatis]

Jiang, H.W.; Czajkowsky, D.M.; Wang, T.; Wang, X.D.; Wang, J.B.; Zhang, H.N.; Liu, C.X.; Wu, F.L.; He, X.; Xu, Z.W.; Chen, H.; Guo, S.J.; Li, Y.; Bi, L.J.; Deng, J.Y.; Xie, J.; Pei, J.F.; Zhang, X.E.; Tao, S.C. Identification of serine 119 as an effective inhibitor binding site of M. tuberculosis ubiquitin-like protein ligase PafA using purified proteins and M. smegmatis (2018), EBioMedicine, 30, 225-236.
Organisms: Mycobacterium tuberculosis, Mycobacterium tuberculosis H37Rv
Natural substrates and products: ADP + phosphate + N6-([prokaryotic ubiquitin-like protein]-gamma-L-glutamyl)-[protein PanB]-L-lysine <=> ATP + [prokaryotic ubiquitin-like protein]-L-glutamate + [protein PanB]-L-lysine [Mycobacterium tuberculosis, Mycobacterium tuberculosis H37Rv]; ATP + [prokaryotic ubiquitin-like protein]-L-glutamate + [protein PanB]-L-lysine <=> ADP + phosphate + N6-([prokaryotic ubiquitin-like protein]-gamma-L-glutamyl)-[protein PanB]-L-lysine [Mycobacterium tuberculosis, Mycobacterium tuberculosis H37Rv]
Inhibitors (-): 4-(2-aminoethyl) benzenesulfonyl fluoride (the enzyme is significantly inhibited upon the association of 4-(2-aminoethyl) benzenesulfonyl fluoride to its residue serine 119) [Mycobacterium tuberculosis]
KM: 0.05389 mM for [protein PanB]-L-lysine (mutant enzyme S119A, at pH 7.5 and 25°C) [Mycobacterium tuberculosis]; 0.05707 mM for [protein PanB]-L-lysine (wild type enzyme, at pH 7.5 and 25°C) [Mycobacterium tuberculosis]
Variants: D57N (inactive) [Mycobacterium tuberculosis]; S119A (the mutant exhibits approximately half of the pupylase activity of that of wild type enzyme) [Mycobacterium tuberculosis]; S119F (the mutant almost entirely loses its pupylase activity using PanB as substrate) [Mycobacterium tuberculosis]; S119W (the mutant almost entirely loses its pupylase activity using PanB as substrate) [Mycobacterium tuberculosis]; S119Y (the mutant almost entirely loses its pupylase activity using PanB as substrate) [Mycobacterium tuberculosis]
Subunits: x * 50000, SDS-PAGE [Mycobacterium tuberculosis]
Cloning: expressed in Escherichia coli BL21(DE3) cells and Mycobacterium smegmatis [Mycobacterium tuberculosis]
Purification: Ni-NTA column chromatography [Mycobacterium tuberculosis]
Names used: PafA [Mycobacterium tuberculosis]; Pup ligase [Mycobacterium tuberculosis]; pupylase [Mycobacterium tuberculosis]